MNXR152114: ADP-D-ribose pyrophosphorylase

Reaction: ADP-beta-D-ribose (MNXM1104545) + diphosphate (MNXM11) = aldehydo-D-ribose 5-phosphate (MNXM1363911) + 3 H(+) (MNXM1) + ATP (MNXM3)
Mass and charge balanced.
Compounds:
- ADP-beta-D-ribose (MNXM1104545; chebi:191409), C15H23N5O14P2, charge 0, SMILES NC1=C2N=CN([C@@H]3O[C@H](COP(=O)(O)OP(=O)(O)OC[C@H]4O[C@@H](O)[C@H](O)[C@@H]4O)[C@@H](O)[C@H]3O)C2=NC=N1
- diphosphate (MNXM11; chebi:33019), HO7P2, charge -3, SMILES [H]OP(=O)([O-])OP(=O)([O-])[O-]
- aldehydo-D-ribose 5-phosphate (MNXM1363911; chebi:58273), C5H9O8P, charge -2, SMILES O=C[C@H](O)[C@H](O)[C@H](O)COP(=O)([O-])[O-]
- H(+) (MNXM1; mnx:PROTON), H, charge 1, SMILES [H+]
- ATP (MNXM3; chebi:30616), C10H12N5O13P3, charge -4, SMILES NC1=NC=NC2=C1N=CN2[C@@H]1O[C@H](COP(=O)([O-])OP(=O)([O-])OP(=O)([O-])[O-])[C@@H](O)[C@H]1O
EC numbers: 2.7.7.96 (ADP-D-ribose pyrophosphorylase)

The same reaction in each source database:
- MetaCyc RXN-17997: ATP + D-ribose 5-phosphate + H+ <= diphosphate + ADP-D-ribose
